RHEA:75271: serotonin + S-adenosyl-L-methionine = 5-methoxytryptamine + S-adenosyl-L-homocysteine + H(+)

Left side:
- serotonin [serotonin(1+)]: CHEBI:350546; formula C10H13N2O, charge 1; SMILES [NH3+]CCc1c[nH]c2ccc(O)cc12
- S-adenosyl-L-methionine [S-adenosyl-L-methionine zwitterion]: CHEBI:59789; formula C15H23N6O5S, charge 1; SMILES C[S+](CC[C@H]([NH3+])C(=O)[O-])C[C@H]1O[C@@H](n2cnc3c(N)ncnc32)[C@H](O)[C@@H]1O
Right side:
- 5-methoxytryptamine [5-methoxytryptamine(1+)]: CHEBI:166874; formula C11H15N2O, charge 1; SMILES COc1ccc2[nH]cc(CC[NH3+])c2c1
- S-adenosyl-L-homocysteine [S-adenosyl-L-homocysteine zwitterion]: CHEBI:57856; formula C14H20N6O5S, charge 0; SMILES Nc1ncnc2c1ncn2[C@@H]1O[C@H](CSCC[C@H]([NH3+])C(=O)[O-])[C@@H](O)[C@H]1O
- H(+) [hydron]: CHEBI:15378; formula H, charge 1; SMILES [H+]
Reaction SMILES (left to right): [NH3+]CCC1=CNC2=CC=C(O)C=C12.C[S+](CC[C@H]([NH3+])C(=O)[O-])C[C@H]1O[C@@H](N2C=NC3=C2N=CN=C3N)[C@H](O)[C@@H]1O>>COC1=C/C=C2\NC=C(CC[NH3+])\C2=C\1.NC1=NC=NC2=C1N=CN2[C@@H]1O[C@H](CSCC[C@H]([NH3+])C(=O)[O-])[C@@H](O)[C@H]1O.[H+]
Status: approved, chemically balanced.

Enzymes curated in Swiss-Prot (1 proteins, 1 organisms):
- Arabidopsis thaliana (Mouse-ear cress): OMT1, Flavone 3'-O-methyltransferase 1 (Q9FK25; experimental; PMID:25250906)

Literature: PMID:25250906
